Organism: Homo sapiens
Source: PhosphoSitePlus regulatory sites

Modified sites with a known effect (3):
- S385 phosphorylation: AGNRTANsEDSDEQD | function: activity, induced; receptor internalization, altered | PMID 17911614
- S388 phosphorylation: RTANSEDsDEQDPEE | function: activity, induced; receptor internalization, altered | PMID 17911614
- S415 phosphorylation: QRKITRPsQRPKTPP | function: activity, induced; receptor internalization, altered | PMID 17911614

Protein: KIR3DL1 (killer cell immunoglobulin like receptor, three Ig domains and long cytoplasmic tail 1)
Protein type: Membrane protein, integral; Receptor, misc.
UniProt: P43629
